Relations of Homo sapiens LINC02887 in Comparative Toxicogenomics Database, through Pathway Commons

LINC02887 is affected by acrylamide [PMID 32763439].